# MalR regulon

Organism: Shewanella oneidensis MR-1
Source: RegPrecise 3
Regulator type: Transcription factor
Regulation mode: repressor
Size: 4 genes in 3 operons
Method: comparative genomics reconstruction; positions are relative to the first gene's start codon

Regulated operons:
Operon omp(Mal)
  Sites: CCTGCATACGTATGCAAA at -351 (score 6.2); ATTGAATACGTATGCACA at -202 (score 6.1)
  omp(Mal) (SO_2162): Predicted maltose-specific TonB-dependent receptor
Operon susB
  Site: GTGGAATACGTATGCAAG at -90 (score 5.4)
  susB (SO_2450): Alpha-glucosidase (EC 3.2.1.20)
Operon malT-cga
  Site: gaTGaATACGTATGtAAg at -393 (score 5.6)
  malT (SO_2458): Predicted maltose transporter MalT
  cga (SO_2459): Glucoamylase (EC 3.2.1.3)

Biological process: Maltodextrin utilization
Effector: Maltose
Regulator family: LacI
Regulator locus tag: SO_2244
Regulog: MalR - Shewanellaceae
